Text mining of the figure suggests these Homo sapiens genes: CXCR4, PTPN13, PTPN14, PTPN12, PPP1CA, PPP1CB, TLK1, CDK3, CDK7, MAST4, CLK3, MAP2K2, ARFGEF2, MYO9B, ITGB4, VIM

Caption: Expansion of the SDF-1/CXCR4 migratory signaling network in breast cancer stem cells. Using a model of human breast cancer, Yi el al. () isolated cells with tumor-initiating capacity (i.e., cancer stem cells). Following stimulation with SDF-1, the authors used quantitative (isotope reductive dimethylation) LC-MS to identify and quantify over 11,000 protein phosphorylation sites. This analysis revealed many previously unrecognized downstream phosphorylation events involving 60 cell mobility-related proteins, 50 kinases, and 8 negative-feedback regulators, of which 43, 44, and 6 proteins, respectively, had not been previously associated with SDF-1/CXCR4 signaling. To derive biological insight from this complex data, the authors used computational methods to integrate their phospho-proteomic data with known pathways from the literature, which allowed for identification of a novel PKA-MAPK2K-ERK pathway. Purple circles represent measured phosphorylation sites.
Paper: Complexity of metastasis-associated SDF-1 ligand signaling in breast cancer stem cells. Nicholas A. Graham, et al. Proc Natl Acad Sci U S A. 2014 May 27;111(21):7503-7504. PMC4040584, F1
Pathway figure: Expansion of the SDF-1/CXCR4 migratory signaling network in breast cancer stem cells
